Olfr519 (MGI:MGI:3030353)
Organism: Mus musculus
Type: Gene Ontology causal activity model

Annotated activities:
- Or10a3n acts causally upstream of or within sensory perception of smell [sequence alignment: PMID 14611657]
- Or10a3n acts causally upstream of or within G protein-coupled receptor signaling pathway [sequence alignment: PMID 14611657]
- Or10a3n has olfactory receptor activity [sequence alignment: PMID 14611657]
Other statements:
- Or10a3n (located in membrane) [sequence alignment: PMID 14611657]